Neramexane mesylate (USAN)
KEGG drug D05145

Properties
* Formula: C11H23N. CH4SO3
* Exact mass: 265.1712
* Mol weight: 265.42

Efficacy
* Antidepressant, Dementia therapeutic agent, NMDA receptor antagonist

Targets
* GRIN2B (NMDAR2B)

Pathways of the targets
* Neuroactive ligand-receptor interaction (hsa04080)
* Glutamatergic synapse (hsa04724)
* Alcoholism (hsa05034)

Interactions
* Drug interaction

Class
* Neuropsychiatric agent
* DG01498  NMDA receptor antagonist

Classification
* Drug groups > Neuropsychiatric agent > DG01498  NMDA receptor antagonist
* Target-based classification of drugs > Ion channels > Ligand-gated ion channels > Glutamate (ionotropic), NMDA > GRIN2B (NMDAR2B)

Comment
* Treatment of depression, Alzheimer's disease, and pain

Cross-references
* CAS: 457068-92-7
* PubChem: 47206869
* LigandBox: D05145
